Pamidronate
KEGG compound C07395
Also called: Pamidronic acid

[Properties]
* Formula: C3H11NO7P2
* Exact mass: 235.0011
* Mol weight: 235.07

[Comment]
* Same as: D07281

[Cross-references]
* CAS: 40391-99-9
* PubChem: 9599
* PDB-CCD: 210[PDBj]
* NIKKAJI: J221.669H
